Reaction class: C1y-C2y:*-*:C1y+C1y+O1a-C1y+C2y+O1a; C1y-C2y:*-*:C1y+C7x+O1a-C2y+C7x+O1a
KEGG reaction class RC00195 (atom-type changes at the reaction centre, the different atoms and the matched atoms)

Substrate-product pairs
  Ascorbate / L-Gulono-1,4-lactone
  Ascorbate / L-Galactono-1,4-lactone
  D-Arabinono-1,4-lactone / Dehydro-D-arabinono-1,4-lactone

Reactions
  L-Galactono-1,4-lactone + 2 Ferricytochrome c <=> Ascorbate + 2 Ferrocytochrome c + 2 H+ (R00640)
  L-Galactono-1,4-lactone + Oxygen <=> Ascorbate + Hydrogen peroxide (R00643)
  D-Arabinono-1,4-lactone + Oxygen <=> Dehydro-D-arabinono-1,4-lactone + Hydrogen peroxide (R02715)
  L-Gulono-1,4-lactone + Oxygen <=> Ascorbate + Hydrogen peroxide (R10053)

Pathways
  Ascorbate and aldarate metabolism (rn00053)
  Metabolic pathways (rn01100)
  Biosynthesis of secondary metabolites (rn01110)
  Biosynthesis of cofactors (rn01240)

Orthologs
  L-gulonolactone oxidase [EC:1.1.3.8] (K00103)
  D-arabinono-1,4-lactone oxidase [EC:1.1.3.37] (K00107)
  L-galactono-1,4-lactone dehydrogenase [EC:1.3.2.3] (K00225)
